Pathway figure: Possible mechanisms contributing to the inhibition of fat synthesis and glucose utilization of M
Paper: The Role of Momordica charantia in Resisting Obesity. Meiqi Fan, et al. Int J Environ Res Public Health. 2019 Sep;16(18):3251. PMC6765959, Figure 4
Automatic matches of the figure's words to Homo sapiens gene names (unchecked): PRKAA1, PRKAA2, PRKAB1, PRKAG3, PIK3CD, PIK3CG, PRKAB2, PRKAG1, CD36, SLC2A4, PIK3R3, PIK3R6, PIK3R5, PIK3CA, PIK3CB, PRKAG2, PIK3R4, ADIPOQ

Caption: Possible mechanisms contributing to the inhibition of fat synthesis and glucose utilization of M. charantia. M. charantia stimulates glucose transporter 4 (GluT-4) to migrate to the cell membrane and mediate glucose uptake by increasing adiponectin, and the adenosine monophosphate-activated protein kinase (AMPK) activity. In addition, M. charantia blocks the expression of PPARγ, and PPARγ downstream pathway including C/EBPα and PI3K to reduce the accumulation of fat.
